Ubiquinone and other terpenoid-quinone biosynthesis in Rhodotorula toruloides
Subsystem of rhto, a genome-scale metabolic model of Rhodotorula toruloides. It holds 10 reactions and 13 genes.

1. 2-hexaprenyl-6-methoxyphenol monooxygenase, EC 1.14.13.-, 2.1.1.114, 2.1.1.201, 2.1.1.64, 2.7.-.-
   2-hexaprenyl-6-methoxyphenol + oxygen → 2-hexaprenyl-6-methoxy-1,4-benzoquinone + H2O  (mitochondrion)
   Genes: RHTO_06687 and RHTO_03730 and RHTO_05146 and RHTO_00339 and RHTO_06918 and RHTO_00813 and RHTO_01107
   Note: Identified from homology, manual curation

2. 2-hexaprenyl-6-methoxy-1,4-benzoquinone methyltransferase, EC 1.14.13.-, 2.1.1.114, 2.1.1.201, 2.1.1.64, 2.7.-.-
   2-hexaprenyl-6-methoxy-1,4-benzoquinone + S-adenosyl-L-methionine → 2-hexaprenyl-6-methoxy-3-methyl-1,4-benzoquinone + H+ + S-adenosyl-L-homocysteine  (mitochondrion)
   Genes: RHTO_06687 and RHTO_03730 and RHTO_05146 and RHTO_00339 and RHTO_06918 and RHTO_00813 and RHTO_01107
   Note: Identified from homology, manual curation

3. quinone oxidoreductase, EC 1.14.13.-, 2.1.1.114, 2.1.1.201, 2.1.1.64, 2.7.-.-
   2-hexaprenyl-6-methoxy-3-methyl-1,4-benzoquinone + H+ + NADH + oxygen → 2-hexaprenyl-5-hydroxy-6-methoxy-3-methyl-1,4-benzoquinone + H2O + NAD  (mitochondrion)
   Genes: RHTO_06687 and RHTO_03730 and RHTO_05146 and RHTO_00339 and RHTO_06918 and RHTO_00813 and RHTO_01107
   Note: Identified from homology, manual curation

4. hexaprenyldihydroxybenzoate methyltransferase, EC 1.14.13.-, 2.1.1.114, 2.1.1.201, 2.1.1.64, 2.7.-.-
   2-hexaprenyl-5-hydroxy-6-methoxy-3-methyl-1,4-benzoquinone + H+ + S-adenosyl-L-methionine → S-adenosyl-L-homocysteine + ubiquinol-6  (mitochondrion)
   Genes: RHTO_06687 and RHTO_03730 and RHTO_05146 and RHTO_00339 and RHTO_06918 and RHTO_00813 and RHTO_01107
   Note: Identified from homology, manual curation

5. hydroxybenzoate octaprenyltransferase, EC 2.5.1.39
   4-hydroxybenzoate + hexaprenyl diphosphate → 3-hexaprenyl-4-hydroxybenzoic acid + diphosphate  (mitochondrion)
   Genes: RHTO_02858 or RHTO_04291
   Note: Included by getModelFromHomology

6. S-adenosyl-L-methionine:3-hexaprenyl-4,5-dihydroxylate O-methyltransferase, EC 1.14.13.-, 2.1.1.114, 2.1.1.201, 2.1.1.64, 2.7.-.-
   3-hexaprenyl-4,5-dihydroxybenzoic acid + S-adenosyl-L-methionine → 3-hexaprenyl-4-hydroxy-5-methoxybenzoic acid + H+ + S-adenosyl-L-homocysteine  (mitochondrion)
   Genes: RHTO_06687 and RHTO_03730 and RHTO_05146 and RHTO_00339 and RHTO_06918 and RHTO_00813 and RHTO_01107
   Note: Identified from homology, manual curation

7. 2-aminoadipate transaminase, EC 2.6.1.39, 2.6.1.57, 2.6.1.7
   2-oxoadipic acid + L-glutamate ⇌ 2-oxoglutarate + L-2-aminoadipate  (cytoplasm)
   Genes: RHTO_07353
   Note: Included by getModelFromHomology

8. phenylalanine transaminase, EC 2.6.1.39, 2.6.1.57
   2-oxoglutarate + L-phenylalanine ⇌ keto-phenylpyruvate + L-glutamate  (cytoplasm)
   Genes: RHTO_00143 or RHTO_01136 or RHTO_07034
   Note: Identified by MENECO to produce biomass components

9. tyrosine transaminase, EC 2.6.1.39, 2.6.1.57
   3-(4-hydroxyphenyl)pyruvate + L-glutamate ⇌ 2-oxoglutarate + L-tyrosine  (cytoplasm)
   Genes: RHTO_00143 or RHTO_01136 or RHTO_07034
   Note: Identified by MENECO to produce biomass components

10. tryptophan transaminase, EC 2.6.1.39, 2.6.1.57
   2-oxoglutarate + L-tryptophan → indole-3-pyruvate + L-glutamate  (cytoplasm)
   Genes: RHTO_00143 or RHTO_01136 or RHTO_07034
   Note: Identified by MENECO to produce biomass components